Organism: Homo sapiens

Receptors in cell-cell communication lists:
1. LRRC4B (Leucine-rich repeat-containing protein 4B): listed by Cellinker (via LIANA)

Ligand: BTN3A2
Protein name: Butyrophilin subfamily 3 member A2